3-(4-dimethylaminobenzylidene)-1,3-dihydroindol-2-one
Homo sapiens, Comparative Toxicogenomics Database, MeSH C549541

3-(4-dimethylaminobenzylidene)-1,3-dihydroindol-2-one binds to protein:
- NOS1 (PMID 23062100)

Effects on cell and tissue processes:
- 3-(4-dimethylaminobenzylidene)-1,3-dihydroindol-2-one inhibits the reaction [1-Methyl-4-phenylpyridinium results in increased apoptotic process], in Neurons, Cell Line, Tumor (PMID 23062100)
